KDO(2)-lipid A biosynthesis in Rhizobium leguminosarum bv. viciae

Class: Glycolipid biosynthesis

Member: Acyl carrier protein AcpXL, gene acpXL, UniProt P0A2W5
  Location: Cytoplasm
  Function: Carrier of the growing fatty acid chain in fatty acid biosynthesis. Is involved in the transfer of long hydroxylated fatty acids to lipid A. Is acylated predominantly with 27-hydroxyoctacosanoic acid.
